Participants:
- mescaline [mescalinium]: CHEBI:231762; formula C11H18NO3, charge 1; SMILES COc1cc(CC[NH3+])cc(OC)c1OC
- S-adenosyl-L-methionine [S-adenosyl-L-methionine zwitterion]: CHEBI:59789; formula C15H23N6O5S, charge 1; SMILES C[S+](CC[C@H]([NH3+])C(=O)[O-])C[C@H]1O[C@@H](n2cnc3c(N)ncnc32)[C@H](O)[C@@H]1O
- N-methylmescaline [N-methylmescalinium]: CHEBI:231781; formula C12H20NO3, charge 1; SMILES C[NH2+]CCc1cc(OC)c(OC)c(OC)c1
- S-adenosyl-L-homocysteine [S-adenosyl-L-homocysteine zwitterion]: CHEBI:57856; formula C14H20N6O5S, charge 0; SMILES Nc1ncnc2c1ncn2[C@@H]1O[C@H](CSCC[C@H]([NH3+])C(=O)[O-])[C@@H](O)[C@H]1O
- H(+) [hydron]: CHEBI:15378; formula H, charge 1; SMILES [H+]
Reaction SMILES (left to right): COC1=CC(CC[NH3+])=CC(OC)=C1OC.C[S+](CC[C@H]([NH3+])C(=O)[O-])C[C@H]1O[C@@H](N2C=NC3=C2N=CN=C3N)[C@H](O)[C@@H]1O>>C[NH2+]CCC1=CC(OC)=C(OC)C(OC)=C1.NC1=NC=NC2=C1N=CN2[C@@H]1O[C@H](CSCC[C@H]([NH3+])C(=O)[O-])[C@@H](O)[C@H]1O.[H+]
Status: approved, chemically balanced.

Enzymes curated in Swiss-Prot (2 proteins, 1 organisms):
- Lophophora williamsii (Peyote) (Echinocactus williamsii): NMT, N-methyltransferase (A0AA51VIL5; physiological direction left-to-right; experimental; PMID:37675639); NMT1, Tyramine N-methyltransferase 1 (A0AA51VIL7; physiological direction left-to-right; experimental; PMID:38835170)

Literature: PMID:38835170

These participants make up RHEA:81035: mescaline + S-adenosyl-L-methionine = N-methylmescaline + S-adenosyl-L-homocysteine + H(+)
